glutathione-C4
Mus musculus, Comparative Toxicogenomics Database, MeSH C562006

Interactions in context:
- glutathione-C4 promotes the reaction [[Lipopolysaccharides co-treated with IFNG protein] results in increased expression of and results in increased secretion of IL12B protein] (PMID 23536773)
- glutathione-C4 promotes the reaction [[Lipopolysaccharides co-treated with IFNG protein] results in increased expression of IL12B mRNA] (PMID 23536773)
